Abhd4, abhydrolase domain containing 4 (Mus musculus)

Lipid-related gene in the LIPID MAPS Proteome Database (LMP004803). Gene ID 105501. UniProt Q3U7M5, Q8C0M2.

Synonyms: 1110035H23Rik; AI429574; Abh4
Map Location: 14 C2 14
Function: Lysophospholipase selective for N-acyl phosphatidylethanolamine (NAPE). Contributes to the biosynthesis of N-acyl ethanolamines, including the endocannabinoid anandamide by hydrolyzing the sn-1 and sn-2 acyl chains from N-acyl phosphatidylethanolamine (NAPE) generating glycerophospho-N-acyl ethanolamine (GP-NAE), an intermediate for N-acyl ethanolamine biosynthesis. Hydrolyzes substrates bearing saturated, monounsaturated, polyunsaturated N-acyl chains. Shows no significant activity towards other lysophospholipids, including lysophosphatidylcholine, lysophosphatidylethanolamine and lysophosphatidylserine. {ECO:0000269 PubMed:16818490}.
Similarity: Belongs to the peptidase S33 family. ABHD4/ABHD5 subfamily. {ECO:0000305}.
Tissue Specificity: Highest levels in the CNS and in testis, intermediate levels in liver and kidney. Hardly detectable in heart. {ECO:0000269 PubMed:16818490}.
GO function: hydrolase activity (IEA)
GO process: lipid catabolic process (IEA)
Domains: Alpha/Beta hydrolase fold; Alpha/beta hydrolase fold-1